PKN1 (protein kinase N1)
Signalling relations curated in SPIKE. Organism: Homo sapiens.

- Member of: PRKC (family)
- Interacts with: PDPK1 (IP) [PMID 16189514]; MAPK14 (Y2H) [PMID 12761180, 17145710]; ACTN1 (IP) [PMID 16713569]; MAP2K3 (Y2H) [PMID 12761180, 17145710]; ACTN2 (IP) [PMID 16713569]; VIM (IP) [PMID 16713569]; MAPK12 (Y2H) [PMID 17145710]; CCDC85B (Y2H) [PMID 16189514]; MAP2K6 (Y2H) [PMID 12761180, 17145710]; CCNT2 (Y2H) [PMID 16331689]; MAPK7 (IP) [PMID 12761180]; RHOA (IP) [PMID 10619026, 16189514]; NEFL (IP) [PMID 16713569]